Ortholog: lignostilbene alphabeta-dioxygenase
KEGG ortholog K28786
Symbol: lsdB
EC: 1.13.11.43

Functional classification
  KEGG Orthology (KO) > Not Included in Pathway or Brite > Unclassified: metabolism > Enzymes with EC numbers
  Enzymes > 1. Oxidoreductases > 1.13  Acting on single donors with incorporation of molecular oxygen (oxygenases) > 1.13.11  With incorporation of two atoms of oxygen > 1.13.11.43  lignostilbene alphabeta-dioxygenase

Cross-references
  COG: COG3670
  GO: 0050054

References
  Kamoda S and Saburi Y. Cloning of a lignostilbene-alpha,beta-dioxygenase isozyme gene from Pseudomonas paucimobilis TMY1009. Biosci Biotechnol Biochem 59:1866-8 (1995) PMID:8534977
